Organism: Homo sapiens

Receptors in cell-cell communication lists:
OPRK1 (Kappa-type opioid receptor): listed by MetaLinksDB; metabolite binding; score 800; metabolite activation
TRPA1 (Transient receptor potential cation channel subfamily A member 1): listed by MetaLinksDB; metabolite activation; score 838
TRPM8 (Transient receptor potential cation channel subfamily M member 8): listed by MetaLinksDB; metabolite activation; score 850
TRPV3 (Transient receptor potential cation channel subfamily V member 3): listed by MetaLinksDB; metabolite activation; score 829

Ligand: Menthol